Reaction: NH4(+) + 3-methoxy-4-hydroxyphenylglycolaldehyde + H2O2 = (R)-normetanephrine + O2 + H2O
Mass and charge balanced.
Compounds:
- NH4(+) (MNXM729302; chebi:28938), H4N, charge 1, SMILES [H][N+]([H])([H])[H]
- 3-methoxy-4-hydroxyphenylglycolaldehyde (MNXM730543; metacycM:CPD-11876), C9H10O4, charge 0, SMILES COC1=C(O)C=CC([C@@H](O)C=O)=C1
- H2O2 (MNXM732620; chebi:16240), H2O2, charge 0, SMILES [H]OO[H]
- (R)-normetanephrine (MNXM734923; chebi:189645), C9H14NO3, charge 1, SMILES COC1=C(O)C=CC([C@@H](O)C[NH3+])=C1
- O2 (MNXM735438; chebi:15379), O2, charge 0, SMILES O=O
- H2O (WATER; mnx:WATER), H2O, charge 0, SMILES [H]O[H]

The same reaction in each source database:
- BiGG: Hydrogen peroxide + Ammonium + 3-Methoxy-4-hydroxyphenylglycolaldehyde = H2O H2O + O2 O2 + L-Normetanephrine
- KEGG: L-Normetanephrine + H2O + Oxygen <=> 3-Methoxy-4-hydroxyphenylglycolaldehyde + Ammonia + Hydrogen peroxide
- MetaCyc: L-normetanephrine + H2O + dioxygen => 3-methoxy-4-hydroxyphenylglycolaldehyde + ammonium + hydrogen peroxide
- ModelSEED: H2O + O2 + L-Normetanephrine = NH3 + H2O2 + 3-Methoxy-4-hydroxyphenylglycolaldehyde
- ModelSEED: H2O + O2 + L-Normetanephrine = H2O2 + 3-Methoxy-4-hydroxyphenylglycolaldehyde + NH4+
- VMH: Water + O2 + L-Normetanephrine => Hydrogen peroxide + Ammonium + 3-Methoxy-4-hydroxyphenylglycolaldehyde

Names: Monoamine oxidase (L-Normetanephrine); L-normetanephrine:oxygen oxidoreductase (deaminating) (copper-containing); L-Normetanephrine:oxygen oxidoreductase (deaminating) (copper-containing); (copper-containing); L-Normetanephrine:oxygen oxidoreductase (deaminating); R04893; normetanephrine oxidase; RXN-10910.m; monoamine oxidase
EC numbers: 1.4.3.4 (monoamine oxidase)
Source identifiers: BiGG MAOLNOR, KEGG R04893, MetaCyc RXN-10910, ModelSEED rxn03345, ModelSEED rxn21214, ModelSEED rxn40640, VMH MAOLNOR
MetaNetX MNXR101405
